MNXR144972: Glutamate dehydrogenase

Reaction: NADH (MNXM10) + 2-oxoglutarate (MNXM1368744) + H(+) (MNXM1) + NH4(+) (MNXM729302) = L-glutamate (MNXM741173) + NAD(+) (MNXM8) + H2O (WATER)
Mass and charge balanced.
EC numbers: 1.4.1.14 (glutamate synthase (NADH)); 1.4.1.2 (glutamate dehydrogenase); 1.4.1.3 (glutamate dehydrogenase [NAD(P)(+)]); 1.4.1.4 (glutamate dehydrogenase (NADP(+)))

The same reaction in each source database:
- BiGG GDH (Glutamate dehydrogenase): 2-Oxoglutarate + H+ + Nicotinamide adenine dinucleotide - reduced + Ammonium = L-Glutamate + H2O H2O + Nicotinamide adenine dinucleotide
- BiGG GDH1 (Glutamate dehydrogenase (NAD)): 2-Oxoglutarate + 2 H+ + Nicotinamide adenine dinucleotide - reduced + Ammonia = L-Glutamate + H2O H2O + Nicotinamide adenine dinucleotide
- BiGG GDHm (Glutamate dehydrogenase, mitochondria): 2-Oxoglutarate + H+ + Nicotinamide adenine dinucleotide - reduced + Ammonium = L-Glutamate + H2O H2O + Nicotinamide adenine dinucleotide
- BiGG GLUDxi (Glutamate dehydrogenase NAD): 2-Oxoglutarate + H+ + Nicotinamide adenine dinucleotide - reduced + Ammonium = L-Glutamate + H2O H2O + Nicotinamide adenine dinucleotide
- KEGG R00243 (L-glutamate:NAD+ oxidoreductase (deaminating)): L-Glutamate + NAD+ + H2O <=> 2-Oxoglutarate + Ammonia + NADH + H+
- MetaCyc GLUTAMATE-DEHYDROGENASE-RXN: L-glutamate + H2O + NAD+ <=> 2-oxoglutarate + ammonium + NADH + H+
- Rhea 15133: L-glutamate + NAD(+) + H2O = 2-oxoglutarate + NH4(+) + NADH + H(+)
- SABIO-RK 755: NAD+ + H2O + L-Glutamate = NADH + H+ + NH3 + 2-Oxoglutarate
- ModelSEED rxn00182 (L-glutamate:NAD+ oxidoreductase (deaminating); L-Glutamate:NAD+ oxidoreductase (deaminating); L-glutamate dehydrogenase; NAD-dependent glutamate dehydrogenase; NAD-dependent glutamic dehydrogenase; NAD-glutamate dehydrogenase; NAD-linked glutamate dehydrogenase; NAD-linked glutamic dehydrogenase; NAD-specific glutamate dehydrogenase; NAD-specific glutamic dehydrogenase; NAD:glutamate oxidoreductase; NADH-linked glutamate dehydrogenase; R00243; glutamate dehydrogenase; glutamate dehydrogenase (NAD); glutamate oxidoreductase; glutamic acid dehydrogenase; glutamic dehydrogenase): H2O + NAD + L-Glutamate = NADH + NH3 + 2-Oxoglutarate + H+
- ModelSEED rxn19827 (L-glutamate:NAD+ oxidoreductase (deaminating); GLUTAMATE-DEHYDROGENASE-RXN.m; L-Glutamate:NAD+ oxidoreductase (deaminating); L-glutamate dehydrogenase; NAD-dependent glutamate dehydrogenase; NAD-dependent glutamic dehydrogenase; NAD-glutamate dehydrogenase; NAD-linked glutamate dehydrogenase; NAD-linked glutamic dehydrogenase; NAD-specific glutamate dehydrogenase; NAD-specific glutamic dehydrogenase; NAD:glutamate oxidoreductase; NADH-linked glutamate dehydrogenase; glutamate dehydrogenase; glutamate dehydrogenase (NAD); glutamate oxidoreductase; glutamic acid dehydrogenase; glutamic dehydrogenase): H2O + NAD + L-Glutamate = NADH + NH3 + 2-Oxoglutarate + H+
- ModelSEED rxn30075 (glutamate dehydrogenase (NAD); GLUDxi; L-Glutamate:NAD+ oxidoreductase (deaminating); L-glutamate dehydrogenase; L-glutamate:NAD+ oxidoreductase (deaminating); NAD-dependent glutamate dehydrogenase; NAD-dependent glutamic dehydrogenase; NAD-glutamate dehydrogenase; NAD-linked glutamate dehydrogenase; NAD-linked glutamic dehydrogenase; NAD-specific glutamate dehydrogenase; NAD-specific glutamic dehydrogenase; NAD:glutamate oxidoreductase; NADH-linked glutamate dehydrogenase; glutamate dehydrogenase; glutamate oxidoreductase; glutamic acid dehydrogenase; glutamic dehydrogenase): H2O + NAD + L-Glutamate = NADH + NH3 + 2-Oxoglutarate + H+
- ModelSEED rxn34790 (glutamate dehydrogenase, mitochondria; L-Glutamate:NAD+ oxidoreductase (deaminating); L-glutamate dehydrogenase; L-glutamate:NAD+ oxidoreductase (deaminating); NAD-dependent glutamate dehydrogenase; NAD-dependent glutamic dehydrogenase; NAD-glutamate dehydrogenase; NAD-linked glutamate dehydrogenase; NAD-linked glutamic dehydrogenase; NAD-specific glutamate dehydrogenase; NAD-specific glutamic dehydrogenase; NAD:glutamate oxidoreductase; NADH-linked glutamate dehydrogenase; R_GDHm; glutamate dehydrogenase; glutamate dehydrogenase (NAD); glutamate oxidoreductase; glutamic acid dehydrogenase; glutamic dehydrogenase): H2O + NAD + L-Glutamate = NADH + NH3 + 2-Oxoglutarate + H+
- ModelSEED rxn34793 (glutamate dehydrogenase; L-Glutamate:NAD+ oxidoreductase (deaminating); L-glutamate dehydrogenase; L-glutamate:NAD+ oxidoreductase (deaminating); NAD-dependent glutamate dehydrogenase; NAD-dependent glutamic dehydrogenase; NAD-glutamate dehydrogenase; NAD-linked glutamate dehydrogenase; NAD-linked glutamic dehydrogenase; NAD-specific glutamate dehydrogenase; NAD-specific glutamic dehydrogenase; NAD:glutamate oxidoreductase; NADH-linked glutamate dehydrogenase; R_GDH; glutamate dehydrogenase (NAD); glutamate oxidoreductase; glutamic acid dehydrogenase; glutamic dehydrogenase): H2O + NAD + L-Glutamate = NADH + NH3 + 2-Oxoglutarate + H+
- VMH GLUDxi: Water + Nicotinamide adenine dinucleotide + L-glutamate => h + Nicotinamide adenine dinucleotide - reduced + Ammonium + 2-Oxoglutarate
- VMH GLUDxm: Water + Nicotinamide adenine dinucleotide + L-glutamate => h + 2-Oxoglutarate + Nicotinamide adenine dinucleotide - reduced + Ammonium
